MNXR174164: CMP-N-acetylneuraminate:beta-D-galactoside alpha-(2->3)-N-acetylneuraminyl-transferase

Reaction: CMP + alpha-N-Acetylneuraminyl-2,3-beta-D-galactosyl-1,3-N-acetyl-alpha-D- galactosaminyl-R = CMP-N-acetyl-beta-neuraminate + BETA-D-GALACTOSYL-ETCETERA-GALACTOSAMINY
Not balanced or not checked.
Compounds:
- CMP (MNXM1103302; chebi:60377), C9H12N3O8P, charge -2, SMILES NC1=NC(=O)N([C@@H]2O[C@H](COP(=O)([O-])[O-])[C@@H](O)[C@H]2O)C=C1
- alpha-N-Acetylneuraminyl-2,3-beta-D-galactosyl-1,3-N-acetyl-alpha-D- galactosaminyl-R (MNXM734035; seedM:cpd02982), C28H44N3O20*3, charge 0, SMILES [*][NH2+][C@H](C([*])=O)C([*])O[C@H]1O[C@H](CO)[C@H](O)[C@H](O[C@@H]2O[C@H](CO)[C@H](O)[C@H](O[C@]3(C(=O)[O-])C[C@H](O)[C@@H](NC(C)=O)[C@H]([C@H](O)[C@H](O)CO)O3)[C@H]2O)[C@H]1NC(C)=O
- CMP-N-acetyl-beta-neuraminate (MNXM1103953; chebi:57812), C20H29N4O16P, charge -2, SMILES CC(=O)N[C@H]1[C@H]([C@H](O)[C@H](O)CO)O[C@](OP(=O)([O-])OC[C@H]2O[C@@H](N3C=CC(N)=NC3=O)[C@H](O)[C@@H]2O)(C(=O)[O-])C[C@@H]1O
- BETA-D-GALACTOSYL-ETCETERA-GALACTOSAMINY (MNXM491874; seedM:cpd22425), C14H24NO11*, charge 0, SMILES [*]O[C@H]1O[C@H](CO)[C@H](O)[C@H](O[C@@H]2O[C@H](CO)[C@H](O)[C@H](O)[C@H]2O)[C@H]1NC(C)=O
EC numbers: 2.4.99.4 (Transferred entry: 2.4.3.4)

The same reaction in each source database:
- ModelSEED rxn17633 (CMP-N-acetylneuraminate:beta-D-galactoside alpha-(2->3)-N-acetylneuraminyl-transferase; 2.4.99.4-RXN.c; CMP-N-acetylneuraminate:beta-D-galactoside alpha-2,3-N-acetylneuraminyl-transferase; beta-galactoside alpha-2,3-sialyltransferase): CMP-N-acetylneuraminate + BETA-D-GALACTOSYL-ETCETERA-GALACTOSAMINY = CMP + H+ + alpha-N-Acetylneuraminyl-2,3-beta-D-galactosyl-1,3-N-acetyl-alpha-D- galactosaminyl-R
